Pathway: L-valine biosynthesis
Organism: Herminiimonas arsenicoxydans

Class: Amino-acid biosynthesis

Sub-pathway: L-valine from pyruvate
Step 2 of 4: Ketol-acid reductoisomerase (NADP(+)), gene ilvC (HEAR1239), UniProt A4G4H8, EC 1.1.1.86
  (2R)-2,3-dihydroxy-3-methylbutanoate + NADP(+) = (2S)-2-acetolactate + NADPH + H(+) [RHEA:22068]
  (2R,3R)-2,3-dihydroxy-3-methylpentanoate + NADP(+) = (S)-2-ethyl-2-hydroxy-3-oxobutanoate + NADPH + H(+) [RHEA:13493]
  Cofactors: Mg(2+)
  Function: Involved in the biosynthesis of branched-chain amino acids (BCAA). Catalyzes an alkyl-migration followed by a ketol-acid reduction of (S)-2-acetolactate (S2AL) to yield (R)-2,3-dihydroxy-isovalerate. In the isomerase reaction, S2AL is rearranged via a Mg-dependent methyl migration to produce 3-hydroxy-3-methyl-2-ketobutyrate (HMKB). In the reductase reaction, this 2-ketoacid undergoes a metal-dependent reduction by NADPH to yield (R)-2,3-dihydroxy-isovalerate.
  Evidence for the pathway: by sequence model
Step 3 of 4: Dihydroxy-acid dehydratase, gene ilvD (HEAR0734), UniProt A4G341, EC 4.2.1.9
  (2R)-2,3-dihydroxy-3-methylbutanoate => 3-methyl-2-oxobutanoate + H2O [RHEA:24809]
  (2R,3R)-2,3-dihydroxy-3-methylpentanoate => (S)-3-methyl-2-oxopentanoate + H2O [RHEA:27694]
  Cofactors: [2Fe-2S] cluster, Mg(2+)
  Evidence for the pathway: by sequence model
